# NF-kappaB transcription regulation complex, p52/p52
Organism: Homo sapiens
Complex Portal accession: CPX-5839
Assembly: Homodimer

Transcription factor that binds at kappa-B sites in the DNA of its target genes where it acts as a transcriptional regulator. Present in almost all cell types and is the endpoint of a series of signal transduction events that are initiated by a vast array of stimuli related to many biological processes such as inflammation, immunity, differentiation, cell growth, tumorigenesis and apoptosis. p52:p52 dimers lack a trans-activating domain, and therefore repress transcription in the absence of co-activating factors and p65

Properties: The NF-kappaB family consists of five proteins: p65 (RELA), RelB (RELB), c-Rel(REL), p50 (NFKB1), and p52 (NFKB2). Unlike the other subunits, NFKB1 and NFKB2 are synthesized as precursors (p105 and p100) which are proteolytically cleaved to p50 and p52, respectively. The NF-kappaB subunits, which form homo- and hetero-dimers via RHD domains, are kept inactive in the cytoplasm by inhibitor of kappaB proteins (IkappaB); phosphorylation and degradation of IkappaB through activation of the NF-kappaB signalling pathway leads to the translocation of NF-kappaB dimers into the nucleus.

Gene Ontology: NF-kappaB complex (GO:0071159); negative regulation of transcription by RNA polymerase II (GO:0000122); RNA polymerase II transcription regulatory region sequence-specific DNA binding (GO:0000977)

Components:
- NFKB2 processed chain (Nuclear factor NF-kappa-B p100 subunit, UniProt Q00653-PRO_0000030322), 2 copies

Evidence: physical interaction evidence used in manual assertion (ECO:0000353); wwpdb:1a3q
References: PMID 30205516, PMID 17072323, PMID 9384586